Candidate Homo sapiens genes, from OCR of the figure and alias matching: VEGFD, POSTN, MMP2, VEGFB, MMP12, MMP9, VEGFC, PGF, VEGFA

Caption: A. The pro- and anti-angiogenic function of Pancreatic Stelate (PS) cells. Immunocytes can release cytokines and growth factors that promote neo angiogenesis as well as activate PS cells. Upon activation by stress, ROS, cytokines and/or growth factors PS cells can secrete periostin to mediate endothelial cell adhesion and migration as well as secrete MMPs. MMPs can both promote neo angiogenesis through basal membrane destruction (MMP-2, MMP-9) or inhibit neo angiogenesis by triggering production of endostatin (MMP-12). Pancreatic cancer cells can also promote neo angiogenesis by stimulating PS cells to secrete VEGF or inhibit neo angiogenesis by increasing endostatin secretion. B. Relationship between insulin resistance and pancreatic cancer development and survival. Insulin resistance can lead to increased insulin and glucose in the blood. When the level of IGF-1 is low in the tumor microenviroment, IGFRs and IRs that can be overexpressed on cancer cells are free for insulin to bind and stimulate cancer cell growth. Furthermore, downstream signaling of the PI3K/Akt/mTOR pathway can sustain cellular survival through the synthesis of anti-apoptotic proteins. Under hypoxic conditions, insulin can mediate VEGF secretion from pancreatic cancer cells via expression of HIF-1α. Elevated levels of blood glucose may also stimulate VEGF.AKT (protein kinase B); HIF-1 α (hypoxia inducible factor-1α); IGFR (insulin-like growth factor receptor); IR (insulin receptor) IRS (insulin receptor substrate); MMP (matrix metalloprotease); mTOR (mammalian target of rapamycin) PI3K (Phosphatidylinositol 3-kinases) ROS (reactive oxygen species) VEGF (vascular endothelial growth factor).
Paper: Pancreatic Ductal Adenocarcinoma: A Review of Immunologic Aspects. Megan B. Wachsmann, et al. J Investig Med. ;60(4):643-663. PMC3319488, F1a
Pathway figure: Pancreatic Ductal Adenocarcinoma: A Review of Immunologic Aspects
